EC 1.1.1.3, homoserine dehydrogenase (SABIO-RK enzyme)
Other names: HSD; L-homoserine:NAD(P)+ oxidoreductase; HSDH
Class: Oxidoreductases > Acting on the CH-OH group of donors > With NAD(+) or NADP(+) as acceptor

Reactions measured:
- NAD+ + L-Homoserine <-> NADH + H+ + L-Aspartate 4-semialdehyde
- NADP+ + L-Homoserine <-> H+ + NADPH + L-Aspartate 4-semialdehyde